Compound: 5-Oxo-D-proline
KEGG compound C02237
Also called: D-Pyroglutamic acid; D-5-Pyrrolidone-2-carboxylic acid

[Properties]
  Formula: C5H7NO3
  Exact mass: 129.0426
  Mol weight: 129.11

[Reactions]
  D-Glutamate <=> 5-Oxo-D-proline + H2O (R01583, EC 4.2.1.48)

[Pathways]
  D-Amino acid metabolism (map00470)
  Metabolic pathways (map01100)

[Cross-references]
  CAS: 4042-36-8
  PubChem: 5301
  ChEBI: 16924
  PDB-CCD: 7YO[PDBj]
  NIKKAJI: J53.019K
